Kinetic measurements of one enzymatic reaction
Aeromonas caviae: enoyl-CoA hydratase 2 (EC 4.2.1.119), phaJ (O32472). Source: Expression and characterization of (R)-specific enoyl coenzyme A hydratase involved in polyhydroxyalkanoate biosynthesis by Aeromonas caviae (PMID 9457873).
  - reverse direction; rate law Michaelis-Menten; recombinant; pH 8, 30 °C; Vmax 0.1033 katal g^-1, Km(Crotonoyl-CoA) 2.9e-05 M
Rhodospirillum rubrum: enoyl-CoA hydratase 2 (EC 4.2.1.119), phaJ (Q2RQ36). Source: Characterization and cloning of an (R)-specific trans-2,3-enoylacyl-CoA hydratase from Rhodospirillum rubrum and use of this enzyme for PHA production in Escherichia coli (PMID 10709984).
  - reverse direction; rate law Michaelis-Menten; recombinant; pH 8.5; kcat/Km(Crotonoyl-CoA) 3.4e+07 M^-1 s^-1, concentration(Crotonoyl-CoA) 5e-06 to 8e-05 M, Km(Crotonoyl-CoA) 2.14e-05 ± 1.7e-06 M, Vmax 0.0475 ± 0.0015 mol s^-1 g^-1, kcat 728 s^-1

Reaction: (R)-3-Hydroxybutanoyl-CoA <-> H2O + Crotonoyl-CoA (SABIO-RK)